BAT1 (SGD:S000001251)
Organism: Saccharomyces cerevisiae S288C
Type: Gene Ontology causal activity model

Annotated activities:
- BAT1 has branched-chain-amino-acid:2-oxoglutarate transaminase activity [PMID 8798704]
- BAT1 acts in branched-chain amino acid catabolic process [PMID 8702755]
- BAT1 acts in branched-chain amino acid biosynthetic process [PMID 8798704]
Other statements:
- BAT1 (located in mitochondrial matrix) [PMID 8798704]
- BAT1 (located in mitochondrion) [PMID 24769239]